Receptor: Eno1
Organism: Mus musculus
Protein name: Alpha-enolase

Ligands in cell-cell communication lists:
- Apob (Apolipoprotein B-100): listed by ConnectomeDB2025, LIANA mouse consensus; inferred from the human pair; PMID 29997113
- Plg (Plasminogen): listed by ConnectomeDB2025; inferred from the human pair; PMID 19182206